adcy8 (ZFIN:ZDB-GENE-070912-197)
Organism: Danio rerio
Type: Gene Ontology causal activity model

Annotated activities:
- adcy8 acts causally upstream of or within axon midline choice point recognition [genetic interaction: PMID 20505109]
- adcy8 acts causally upstream of or within retinal ganglion cell axon guidance [mutant phenotype: PMID 20505109]